MNXR105346: (R)-3-Amino-2-methylpropanoate:2-oxoglutarate aminotransferase

Reaction: 2-oxoglutarate (MNXM1368744) + (R)-3-amino-2-methylpropanoate (MNXM162802) = 2-methyl-3-oxopropanoate (MNXM305) + L-glutamate (MNXM741173)
Mass and charge balanced.
Compounds:
- 2-oxoglutarate (MNXM1368744; chebi:16810), C5H4O5, charge -2, SMILES O=C([O-])CCC(=O)C(=O)[O-]
- (R)-3-amino-2-methylpropanoate (MNXM162802; chebi:57731), C4H9NO2, charge 0, SMILES C[C@H](C[NH3+])C(=O)[O-]
- 2-methyl-3-oxopropanoate (MNXM305; chebi:57700), C4H5O3, charge -1, SMILES CC(C=O)C(=O)[O-]
- L-glutamate (MNXM741173; chebi:29985), C5H8NO4, charge -1, SMILES [NH3+][C@@H](CCC(=O)[O-])C(=O)[O-]
EC numbers: 2.6.1.22 ((S)-3-amino-2-methylpropionate transaminase); 2.6.1.40 ((R)-3-amino-2-methylpropionate--pyruvate transaminase)

The same reaction in each source database:
- BiGG r0483 ((R)-3-Amino-2-methylpropanoate:2-oxoglutarate aminotransferase): L-Glutamate + 2-Methyl-3-oxopropanoate = 2-Oxoglutarate + D-3-Amino-isobutanoate
- ModelSEED rxn01481 ((R)-3-Amino-2-methylpropanoate:2-oxoglutarate aminotransferase): 2-Oxoglutarate + D-3-Amino-isobutanoate = L-Glutamate + 3-Oxo-2-methylpropanoate
- VMH r0483: 2-Oxoglutarate + D-3-Amino-isobutanoate => 2-methyl-3-oxopropanoate + L-glutamate
